PEX5 (peroxisomal biogenesis factor 5)
Signalling relations curated in SPIKE. Organism: Homo sapiens.

Interacts with: PEX10 (IP) [PMID 16189514]; PDZK1 (IP) [PMID 16189514]; PEX14 (IP) [PMID 12096124, 16189514]; PEX12 (Y2H) [PMID 12096124, 17145710]; SIRT3 (IP) [PMID 16189514]; HSPA1A (IP) [PMID 16713569]; PEX2 (IP) [PMID 16189514]; GCC1 (IP) [PMID 16713569]; PEX7 (IP) [PMID 16189514]; SNUPN (IP) [PMID 16169070]